Smpdl3a, sphingomyelin phosphodiesterase, acid-like 3A (Mus musculus)

Lipid-related gene in the LIPID MAPS Proteome Database (LMP006481). Gene ID 57319. UniProt P70158.

Synonyms: 0610010C24Rik; AI529588; ASM3A; ASML3; ASML3A
Map Location: 10 B4 10
EC Number: 3.1.4.-
Similarity: Belongs to the acid sphingomyelinase family. {ECO:0000305}.
Subcellular Location: Secreted {ECO:0000250}.
GO function: hydrolase activity, acting on glycosyl bonds (IEA); sphingomyelin phosphodiesterase activity (IEA)
GO process: sphingomyelin catabolic process (IEA)
GO component: extracellular space (IEA)
Domains: Acid sphingomyelinase-like phosphodiesterase, predicted; Calcineurin-like phosphoesterase domain, apaH type; Metallo-dependent phosphatase-like